MNXR134941: 15-methyl-trans-hexa-dec-2-enoyl-ACP:NAD+ oxidoreductase (A-specific)

Reaction: NADH + 15-methyl-trans-hexa-dec-2-enoyl-ACP = 15-methyl-hexa-decanoyl-ACP + NAD(+)
Not balanced or not checked.
Compounds:
- NADH (MNXM10; chebi:57945), C21H27N7O14P2, charge -2, SMILES NC(=O)C1=CN([C@@H]2O[C@H](COP(=O)([O-])OP(=O)([O-])OC[C@H]3O[C@@H](N4C=NC5=C4N=CN=C5N)[C@H](O)[C@@H]3O)[C@@H](O)[C@H]2O)C=CC1
- 15-methyl-trans-hexa-dec-2-enoyl-ACP (MNXM8027; seedM:cpd11543)
- 15-methyl-hexa-decanoyl-ACP (MNXM8026; seedM:cpd11544)
- NAD(+) (MNXM8; chebi:57540), C21H26N7O14P2, charge -1, SMILES NC(=O)C1=CC=C[N+]([C@@H]2O[C@H](COP(=O)([O-])OP(=O)([O-])OC[C@H]3O[C@@H](N4C=NC5=C4N=CN=C5N)[C@H](O)[C@@H]3O)[C@@H](O)[C@H]2O)=C1
EC numbers: 1.3.1.0

The same reaction in each source database:
- ModelSEED rxn05444 (15-methyl-trans-hexa-dec-2-enoyl-ACP:NAD+ oxidoreductase (A-specific)): NADH + H+ + 15-methyl-trans-hexa-dec-2-enoyl-ACP = NAD + 15-methyl-hexa-decanoyl-ACP
